Gut microbiota: A novel and potential target for radioimmunotherapy in colorectal cancer
Gut microbiota: A novel and potential target for radioimmunotherapy in colorectal cancer. Hanghang Yuan, et al. Front Immunol. 2023;14:1128774. PMC9927011, F1

Influence of intestinal microbiota on the immune system in CRC patients. The immune system plays an important role in the development of CRC by virtue of its tumor-promoting and tumor-suppressing effects. The immune system can be categorized as the innate immune system and the adaptive immune system. In the innate immune system: NK cells secrete IFN-γ, TNF-α, perforin and GZMB to suppress tumors and can be converted to hILC1 under certain conditions; ILC2 secretes IL-5 and IL-3; ILC3 secretes IL-22 and IL-17A; tumor-associated neutrophils (TAN) and macrophages (TAM) also play a significant role; In the adaptive immune system: CD8+ T cells and Th1 cells secrete IFN-γ, TNF-α, perforin and GZMB; Treg cells secrete TGF-β and IL-10; Th17 cells secrete IL-22 and IL-17A. The innate and the adaptive immunity reinforce each other and play a pro-tumor or anti-tumor role together. The gut microbiota can influence on CRC cells through various mechanisms. For example: microbiota disrupt the gut barrier; some microbiota increase pro-inflammatory responses through PCWBR2 or activation of the NF-κB/STAT3 signaling pathway with lineage cells; others can act on domain CRC cells by regulating TAN, TAM through CXCL1/2/5.

Candidate Homo sapiens genes, from OCR of the figure and alias matching: STAT3, GZMB, CXCL1, CXCL2, CXCL5, IL13, TAM
